Pathway figure: Signaling pathway associated with the activation of the GAq/11 protein
Paper: GNAQ/GNA11-Related Benign and Malignant Entities—A Common Histoembriologic Origin or a Tissue-Dependent Coincidence. Justyna Pilch, et al. Cancers (Basel). 2024 Nov;16(21). PMC11544895, F1
Possible Homo sapiens genes, matched automatically to the figure's text: FZD4, NMUR1, LPAR3, LGR6, MRGPRX3, MRGPRX4, GPR151, OXER1, GPRC6A, MRGPRX1, VN1R17P, GPR166P, GRM1, GRM2, GRM3, GRM4, GRM5, GRM6, GRM7, GRM8, CASR, GABBR1, GABBR2, GPR156, GPR158, GPR179, GPRC5A, GPRC5B, GPRC5C, GPRC5D, GNAO1, GNAI1, GNAI2, GNAI3, GNAT1, GNAT2, GNAT3, GNAZ, GNAS, GNAL, GNAQ, GNA11, GNA14, GNA15, GNA12, GNA13, CARD16, MTG1, COX8A, CPOX, COX5A, COX5B, COX6C, COX7C, COX4I1, COX4I2, COX6A1, COX6A2, COX6B1, COX6B2, COX7A1, COX7A2, COX7B, COX7B2, COX8C, LOX, PLA2G1B, PLA2G2A, PLA2G6, PLA2G3, PLA2G5, PLA2G7, PLA2G10, PLA2G12A, PLA2G12B, PLA2G2C, PLA2G2D, PLA2G2E, PLA2G2F, PLA2G4A, PLA2G4C, PLA2G4D, PRRT2, PRKCA, PRKCB, PRKCD, PRKCE, PRKCG, PRKCH, PRKCI, PRKCQ, PRKCZ, PRKD3, GTF2H2, IFI44, WDR77, H3P33, PSMC6, CDKL1, CDK20, NUP43, H3P30, FBLIM1, GOPC, CA1

Caption: The signaling pathway associated with the activation of the Gαq/11 protein. A ligand binds to a GPCR (G-protein-coupled receptor) embedded in the cell membrane, triggering the activation of the G protein complex. The activated Gαq/11 subunit activates phospholipase C (PLC), which then catalyzes the hydrolysis of PIP2 (phosphatidylinositol 4,5-bisphosphate) into two secondary messengers: diacylglycerol (DAG) and inositol trisphosphate (IP3). IP3 binds to its receptors on the endoplasmic reticulum, leading to the release of Ca2+ ions into the cytoplasm. The increase in intracellular calcium concentration acts as a signal for various cellular processes. DAG remains in the membrane and activates protein kinase C (PKC),which, in turn, can phosphorylate various target proteins involved in cell signaling. PKC also activates phospholipase A2 (PLA2), catalyzing the release of arachidonic acid (AA) from membrane phospholipids, which is then metabolized by enzymes such as COX (cyclooxygenase), LOX (lipoxygenase), and CYP450 (cytochrome P450) to produce eicosanoids. Eicosanoids are involved in modulating processes like cell signaling, inflammation, and carcinogenesis. The pathway ultimately influences the regulation of cell proliferation. Specifically, the signaling cascade involving PKC and p42/p44 (ERK1/2) MAP kinases contributes to the control of cell growth and division. The symbol of a white plus inside a green circle in the figure should be understood as an activation
